Pathway figure: Novel Insights into Autophagy and Prostate Cancer: A Comprehensive Review
Paper: Novel Insights into Autophagy and Prostate Cancer: A Comprehensive Review. Davide Loizzo, et al. Int J Mol Sci. 2022 Apr;23(7):3826. PMC8999129, F3
Candidate Homo sapiens genes, from OCR of the figure and alias matching: CTNNB1, PTEN, MTOR, STAT3, EGFR

Caption: Main pathways involved in autophagy regulation. PTEN and AMPK downregulate the PI3K/AKT/mTOR signaling pathway, to enhance autophagy. mTOR suppresses autophagy acting via P70S6K and STAT 3 expression. The activation of the EGFR/Ras/MEK/ERK pathway, JNK/cJun, and p38MAPK signaling pathways promotes autophagy. The Wnt/β-catenin signaling pathway attenuates Beclin1-mediated autophagy.
